Regulon: amtR regulon
Species: Corynebacterium glutamicum ATCC 13032
Database: CoryneRegNet 7
Regulator gene: cg0986

Repressed targets (39):
Operon starting at cg1785
  - soxA (cg1783): experimental, PMID 10972815, 16194241, 16698104, 20854853
  - ocd (cg1784): experimental, PMID 10972815, 16194241, 16698104, 20854853
  - amt (cg1785): site cagaaatctatagaacgataggtaaaa and ggtttatctatagcggaatagaaaatac and ctatcgttctatag and ctattccgctatag, experimental, PMID 10972815, 16194241, 16698104, 20854853
Operon starting at cg2181
  - cg2183: experimental, PMID 16194241, 16698104, 20854853
  - cg2181: site caaatttctatcaaactatagaaagata and ctatcaaactatag, experimental, PMID 16194241, 16698104, 20854853
  - cg2182: experimental, PMID 16194241, 16698104, 20854853
  - cg2184: experimental, PMID 16194241, 16698104, 20854853
- mez (cg3335): site ctacagatttagct, experimental, PMID 19041910, 20854853, 22261175
Operon starting at cg1646
  - cg1646: predicted, PMID 16698104
  - cg1647: predicted
- cg0103: site cacatttctatcaatctatagaaagtat and caagtttctatagattgatagaaaaggg and ctatagattgatag and ctatcaatctatag and ctatagaaagtatg, experimental, PMID 15148566, 16194241, 16698104, 20854853
- codA (cg0104): site ctaatacctgtcaagcaatagaatagat and ctattgcttgacag, experimental, PMID 15148566, 16194241, 16698104, 20854853
Operon starting at cg0113
  - ureB (cg0114): experimental, PMID 15516578, 16194241, 16698104, 20854853
  - ureF (cg0117): experimental, PMID 15516578, 16194241, 16698104, 20854853
  - ureD (cg0119): experimental, PMID 15516578, 16194241, 16698104, 20854853
  - ureC (cg0115): experimental, PMID 15516578, 16194241, 16698104, 20854853
  - ureE (cg0116): experimental, PMID 15516578, 16194241, 16698104, 20854853
  - ureA (cg0113): site ctacatctgcatat and ggggtagatatgcagatgtagcgctact, experimental, PMID 15516578, 16194241, 16698104, 20854853
  - ureG (cg0118): experimental, PMID 15516578, 16194241, 16698104, 20854853
- cg0228: site cctgtttctatcaatcgttcgataataa and ttactttcgatcaacctataggaaaacg and cgaacgattgatag and ctataggttgatcg, predicted, PMID 14638415, 16194241, 20854853
Operon starting at cg0229
  - gltB (cg0229): site cgttttcctataggttgatcgaaagtaa and ttattatcgaacgattgatagaaacagg and ctataggttgatcg and cgaacgattgatag, experimental, PMID 11700347, 16194241, 16698104, 20854853
  - gltD (cg0230): experimental, PMID 11700347, 16194241, 16698104, 20854853
Operon starting at cg1061
  - cg1062: experimental, PMID 15516578, 16194241, 16698104, 20854853
  - cg1065: experimental, PMID 15516578, 16194241, 16698104, 20854853
  - cg1061: site caactacctataggctgacagaaactct and ctaaaaactatagagctatagaaacttt and ctataggctgacag and ctatagagctatag, experimental, PMID 15516578, 16194241, 16698104, 20854853
  - cg1066: experimental, PMID 15516578, 16194241, 16698104, 20854853
  - cg1064: experimental, PMID 15516578, 16194241, 16698104, 20854853
Operon starting at cg2136
  - gluC (cg2138): experimental, PMID 14638415, 16194241, 16698104, 20854853
  - gluA (cg2136): site gcaatatctatcatgtgataggtaaatt and ctatcatgtgatag, experimental, PMID 14638415, 16194241, 16698104, 20854853
  - gluB (cg2137): experimental, PMID 14638415, 16194241, 16698104, 20854853
  - gluD (cg2139): experimental, PMID 14638415, 16194241, 16698104, 20854853
Operon starting at cg2261
  - glnK (cg2260): experimental, PMID 10972815, 16194241, 16698104, 20854853
  - amtB (cg2261): site aaattacctgttaaactatagaaaatat and ttagtttctgtaggtctatagttagagc and ctatagtttaacag and ctatagacctacag and ctatagaataggtt, experimental, PMID 10972815, 16194241, 16698104, 20854853
  - glnD (cg2258): experimental, PMID 10972815, 16194241, 16698104, 20854853
- gdh (cg2280): site tacaaaattgataaacctaaagaaattt and tgataaacctaaag and ctaaagaaattttc and ctattaaccgttag, experimental + predicted, PMID 16194241, 19394370, 20854853
- glnA (cg2429): site aaagttttgatagatcgacaggtaatgc and tgatagatcgacag and ctatcaaaactttt, experimental, PMID 11445173, 16194241, 16698104, 20854853
- cg1295: site ctagtatctatagattgatagaaaataa and ctatcaatctatag, experimental, PMID 16194241, 16698104, 20854853
- cg1296: site ttattttctatcaatctatagatactag and ctatcaatctatag, experimental, PMID 16194241, 16698104, 20854853
Operon starting at cg1259
  - dapD (cg1256): site ctatcggcctatca, experimental, PMID 19041910, 20854853
